Photoelectrical and redox-driven mitochondrial apoptosis mediated by voltage-gated ion channels (VGICs)
Photoelectrical control of apoptosis and autophagy. Mohammad Mohammadiaria, et al. Biophys Rep (N Y). 2026 Mar 11;6(1). PMC12757480, F3

Photoelectrical and redox-driven mitochondrial apoptosis mediated by voltage-gated ion channels (VGICs). This schematic illustrates the mechanism by which photoelectrical stimulation, through both photocapacitive and photofaradaic pathways, induces apoptosis. Photostimulation depolarizes the plasma membrane, activating voltage-gated calcium and potassium channels (VGICs), which derive intracellular Ca2+ influx and ionic imbalances. Concurrently, photofaradaic processes and external ROS species (e.g., hydrogen peroxide) further increase intracellular ROS levels. These factors disrupt the mitochondrial membrane potential (ΔΨm), leading to excessive ROS production within mitochondria. Mitochondrial dysfunction facilitates cytochrome c release through voltage-regulated channels and permeability transition pores (PTPs), initiating caspase activation and the apoptotic cascade. VGICs are key regulatory nodes in this electrobioenergetic interface, linking light-triggered bioelectric changes to mitochondrial-driven cell fate
